Reaction: 2 H(+) (MNXM1) + 2-amino-5-oxohexanoate (MNXM5457) + NH4(+) (MNXM729302) + NADPH (MNXM738702) = (2R,5S)-2,5-diaminohexanoate (MNXM2465) + NADP(+) (MNXM5) + H2O (WATER)
Mass and charge balanced.

The same reaction in each source database:
- KEGG: (2R,5S)-2,5-Diaminohexanoate + H2O + NADP+ <=> 2-Amino-5-oxohexanoate + Ammonia + NADPH + H+
- ModelSEED: H2O + NADP + 2,5-Diaminohexanoate = NADPH + NH3 + H+ + 2-Amino-5-oxohexanoate

Names: 2,5-diaminohexanoate:NADP+ oxidoreductase (deaminating); 2,5-Diaminohexanoate:NADP+ oxidoreductase (deaminating); R04688; 2,4-diaminopentanoate dehydrogenase
EC numbers: 1.4.1.12 (2,4-diaminopentanoate dehydrogenase)
Source identifiers: KEGG R04688, ModelSEED rxn03205
MetaNetX MNXR109048
